1-benzylimidazole
Oncorhynchus mykiss, Comparative Toxicogenomics Database, MeSH C017062

1-benzylimidazole results in increased activity of protein:
- CYP1A (PMID 15567194)

1-benzylimidazole results in increased expression of mRNA:
- CYP1A (PMID 15567194)
